Klf13 (Kruppel-like transcription factor 13)
Mus musculus, TRRUST v2

Content: regulatory links found by sentence-based text mining and checked by hand

Targets, direction not stated (1):
- Ccl5 (C-C motif chemokine ligand 5): PMID 12050170, 22797700
